MNXR133788: alcohol dehydrogenase

Reaction: NADH + H(+) + 4-Oxoretinal = all-trans-4-oxoretinol + NAD(+)
Mass and charge balanced.
Compounds:
- NADH (MNXM10; chebi:57945), C21H27N7O14P2, charge -2, SMILES NC(=O)C1=CN([C@@H]2O[C@H](COP(=O)([O-])OP(=O)([O-])OC[C@H]3O[C@@H](N4C=NC5=C4N=CN=C5N)[C@H](O)[C@@H]3O)[C@@H](O)[C@H]2O)C=CC1
- H(+) (MNXM1; mnx:PROTON), H, charge 1, SMILES [H+]
- 4-Oxoretinal (MNXM735095; sabiorkM:23379), C20H26O2, charge 0, SMILES CC1=C(/C=C/C(C)=C\C=C\C(C)=C/C=O)C(C)(C)CCC1=O
- all-trans-4-oxoretinol (MNXM735096; chebi:44597), C20H28O2, charge 0, SMILES CC1=C(/C=C/C(C)=C/C=C/C(C)=C/CO)C(C)(C)CCC1=O
- NAD(+) (MNXM8; chebi:57540), C21H26N7O14P2, charge -1, SMILES NC(=O)C1=CC=C[N+]([C@@H]2O[C@H](COP(=O)([O-])OP(=O)([O-])OC[C@H]3O[C@@H](N4C=NC5=C4N=CN=C5N)[C@H](O)[C@@H]3O)[C@@H](O)[C@H]2O)=C1
EC numbers: 1.1.1.1 (alcohol dehydrogenase)

The same reaction in each source database:
- SABIO-RK 9547: NADH + H+ + 4-Oxoretinal = NAD+ + 4-Oxoretinol
